Organism: Arabidopsis thaliana
Source: PlantGSEA

Genes (164):
ABCG13, ABCG22, AFP3, AG, AGF2, AGL15, AGL20, AGL44, AILP1, ANL2, AP2, ARF11, ARF2, AT1G02070, AT1G02190, AT1G03710, AT1G11050, AT1G11730, AT1G12080, AT1G19330, AT1G19650, AT1G23390, AT1G29270, AT1G34750, AT1G49230,
AT1G50290, AT1G64380, AT1G68710, AT1G72500, AT1G75580, AT1G75880, AT2G15320, AT2G16760, AT2G25150, AT2G26520, AT2G35820, AT2G38970, AT2G40130, AT2G40435, AT2G41990, AT2G43620, AT3G06750, AT3G07450, AT3G12320, AT3G16650, AT3G19370, AT3G27770, AT3G43960, AT3G47680, AT3G50270,
AT3G52480, AT3G55710, AT3G60690, AT3G63460, AT4G02540, AT4G04630, AT4G13210, AT4G16490, AT4G16770, AT4G17670, AT4G19240, AT4G21870, AT4G24050, AT4G25170, AT4G27240, AT4G30490, AT5G02890, AT5G04020, AT5G07030, AT5G13400, AT5G14550, AT5G24710, AT5G43680, AT5G44680, AT5G49120,
AT5G58900, AT5G60400, AT5G61590, AT5G62360, AT5G64220, AT5G64640, AT5G64870, BBX29, BLH2, BXL1, CER1, CER2, CLE27, CYS2, DAN1, DFL2, DIN10, DREB1A, DRT100, EXO, EXPA1, FER1, FLP, GA20OX1, GBF2,
GPAT6, GRF1, HB21, HEC1, HIPP20, HP6, IDD2, JMT, LBD39, LOX2, LUP2, MEE3, MYB16, MYBL2, NF-YA2, OZF2, PAR1, PATL2, PCAP1, PDCB4, PERK4, PHOT1, PHT4;2, PHYA, PIN1,
PKS2, PLAT2, PUM23, PUM9, PYL2, RAP2.7, RAV1, RD20, REF4, RGL1, RGS1, RIC7, RL2, RLP29, RPL3B, RRTF1, RWA1, SARD1, SDD1, SHN1, SHP1, SHP2, SHV3, SPA4, SPL4,
STZ, SYP121, SZF1, TAA1, TCP9, TOE3, TPPD, UGT71C3, UGT76C2, WRKY22, WRKY23, XTH15, ZFP7, ZFP8

Confirmed and Unconfirmed target genes of transcription factor: AP2

Gene list: AP2_CONFIRMED_AND_UNCONFIRMED
Confirmed and Unconfirmed target genes of transcription factor: AP2 according to Yilmaz et al: AGRIS: the Arabidopsis Gene Regulatory Information Server, an update. Nucleic acids research 2011, 39(Database issue):D1118-1122
Authors: Xijin Ge
Collection: TF
